# sigO to rsoA operon

Organism: Bacillus subtilis 168
Source: SubtiWiki

Genes in order:
1. sigO (BSU_33230): co-sigma factor with RsoA
2. rsoA (BSU_33222): co-sigma factor (with SigO)

Sigma factor: rsoA, sigO
Activated by: yvrHb
